NUTF2 (nuclear transport factor 2)
Signalling relations curated in SPIKE. Organism: Homo sapiens.

Interacts with: RAN (IP) [PMID 16189514]; FTSJ1 (Y2H) [PMID 17145710, 17353931]; CDKN1B (Y2H) [PMID 17145710]; HLA-B (Y2H) [PMID 17145710, 17353931]; LUC7L2 (IP) [PMID 16169070]